Potential regulatory network of androgens and progestins regulating testis organization and spermatogenesis via Insl3
Augmentation of progestin signaling rescues testis organization and spermatogenesis in zebrafish with the depletion of androgen signaling. Gang Zhai, et al. eLife. 2022;11:e66118. PMC8912926, F7

(A) Androgen signaling is essential in promoting testis organization and spermatogenesis in the control males. (B) Testis organization and spermatogenesis is impaired in the ar-/- males. (C) The impaired testis organization and spermatogenesis in the ar-/- males could be rescued by 17α,20β-dihydroxy-4-pregnen-3-one (DHP) supplement. (D) Testis organization and spermatogenesis proceeded normally in the cy17a1-/- fish, resulting from the enhanced progestin signaling caused by cyp17a1 depletion. (E) The alternative compensatory pathway induced by cyp17a1 depletion is ar-independent. (F) The alternative compensatory pathway induced by cyp17a1 depletion is npgr-dependent, demonstrating a high progestin/nuclear progestin receptor (nPgr) signaling pathway in promoting testis organization and spermatogenesis independent of androgen signaling. Red letters and lines indicate the upregulation of the progestin/nPgr signaling pathway, while green letters indicate the decreased concentration of androgens or downregulated insl3. The dotted lines indicate the brief description with omission or the potential existence of the proposed model.

Text mining of the figure suggests these Danio rerio genes: cyp17a1, ar, insl3
Text mining of the figure suggests these Homo sapiens genes: CYP17A1, AR, INSL3
Text mining of the figure suggests these Mus musculus genes: Cyp17a1, Ar, Insl3
